spantide II
Rattus norvegicus, Comparative Toxicogenomics Database, MeSH C065446

Interactions in context:
- spantide II inhibits the reaction [Capsaicin results in increased expression of IL1B protein] (PMID 15265675)
- spantide II inhibits the reaction [Capsaicin results in increased expression of IL6 protein] (PMID 15265675)
- spantide II inhibits the reaction [Capsaicin results in increased expression of NGF protein] (PMID 15265675)
- spantide II inhibits the reaction [Capsaicin results in increased expression of TNF protein] (PMID 15265675)
